Polychlorinated Biphenyls
Halichoerus grypus, Comparative Toxicogenomics Database, MeSH D011078

Polychlorinated Biphenyls results in increased expression of protein:
- CYP1A (PMID 12469777)
